RHEA:56736: retinal + O2 + H2O = retinoate + H2O2 + H(+)

Left side:
- retinal: CHEBI:15035; formula C20H28O, charge 0; SMILES CC1=C(C=CC(C)=CC=CC(C)=CC=O)C(C)(C)CCC1
- O2 [dioxygen]: CHEBI:15379; formula O2, charge 0; SMILES O=O
- H2O [water]: CHEBI:15377; formula H2O, charge 0; SMILES O
Right side:
- retinoate: CHEBI:15036; formula C20H27O2, charge -1; SMILES CC1=C(C=CC(C)=CC=CC(C)=CC(=O)[O-])C(C)(C)CCC1
- H2O2 [hydrogen peroxide]: CHEBI:16240; formula H2O2, charge 0; SMILES OO
- H(+) [hydron]: CHEBI:15378; formula H, charge 1; SMILES [H+]
Reaction SMILES (left to right): [H]C(=O)C=C(C)C=CC=C(C)C=CC1=C(C)CCCC1(C)C.O=O.[H]O[H]>>CC1=C(C=CC(C)=CC=CC(C)=CC(=O)[O-])C(C)(C)CCC1.[H]OO[H].[H+]
Status: approved, chemically balanced.
Gene Ontology function: GO:0004031 aldehyde oxidase activity
Specific form of: an aldehyde + O2 + H2O = a carboxylate + H2O2 + H(+) (RHEA:16829)
General form of 1 reaction(s):
- all-trans-retinal + O2 + H2O = all-trans-retinoate + H2O2 + H(+) (RHEA:22520)

Enzymes curated in Swiss-Prot (16 proteins, 7 organisms):
- Mus musculus (Mouse): Aox3, Aldehyde oxidase 3 (G3X982; physiological direction left-to-right; experimental; PMID:18981221); Aox1, Aldehyde oxidase 1 (O54754; physiological direction left-to-right; experimental; PMID:10190983, PMID:19401776); Aox4, Aldehyde oxidase 4 (Q3TYQ9; physiological direction left-to-right; experimental; PMID:18981221); Aox2, Aldehyde oxidase 2 (Q5SGK3; physiological direction left-to-right; experimental; PMID:15383531)
- Oryctolagus cuniculus (Rabbit): AOX1, Aldehyde oxidase 1 (P80456; physiological direction left-to-right; experimental; PMID:10190983, PMID:8305467)
- Bos taurus (Bovine): AOX1, Aldehyde oxidase 1 (P48034; physiological direction left-to-right; by similarity)
- Cavia porcellus (Guinea pig): AOX1, Aldehyde oxidase 1 (H9TB17; physiological direction left-to-right; by similarity); AOX4, Aldehyde oxidase 4 (H9TB18; physiological direction left-to-right; by similarity); AOX2, Aldehyde oxidase 2 (H9TB19; physiological direction left-to-right; by similarity)
- Homo sapiens (Human): AOX1, Aldehyde oxidase (Q06278; physiological direction left-to-right; by similarity)
- Macaca fascicularis (Crab-eating macaque) (Cynomolgus monkey): AOX2, Aldehyde oxidase 2 (C4NYZ3; physiological direction left-to-right; by similarity); AOX1, Aldehyde oxidase 1 (Q5FB27; physiological direction left-to-right; by similarity)
- Rattus norvegicus (Rat): Aox2, Aldehyde oxidase 2 (Q5QE78; physiological direction left-to-right; by similarity); Aox4, Aldehyde oxidase 4 (Q5QE79; physiological direction left-to-right; by similarity); Aox3, Aldehyde oxidase 3 (Q5QE80; physiological direction left-to-right; by similarity); Aox1, Aldehyde oxidase 1 (Q9Z0U5; physiological direction left-to-right; by similarity)

Literature: PMID:8305467, PMID:10190983, PMID:19401776
